# 5-(carboxyamino)imidazole ribonucleotide synthase
KEGG ortholog K01589
Symbol: purK
EC: 6.3.4.18

Reactions catalysed:
  ATP + Aminoimidazole ribotide + HCO3- <=> ADP + Orthophosphate + 5-Carboxyamino-1-(5-phospho-D-ribosyl)imidazole (R07404)

Pathways:
  Purine metabolism (map00230)
  Metabolic pathways (map01100)
  Biosynthesis of secondary metabolites (map01110)

Modules:
  De novo purine biosynthesis, PRPP + glutamine => IMP (M00048)

Functional classification:
  Enzymes > 6. Ligases > 6.3  Forming carbon-nitrogen bonds > 6.3.4  Other carbon-nitrogen ligases > 6.3.4.18  5-(carboxyamino)imidazole ribonucleotide synthase

Genes in model organisms:
  Escherichia coli K-12 MG1655: purK
  Bacillus subtilis subsp. subtilis 168: purK
  Mycobacterium tuberculosis H37Rv: purK
  Pseudomonas aeruginosa PAO1: purK
  Synechocystis sp. PCC 6803: purK

Cross-references:
  COG: COG0026
  GO: 0034028

References:
  Firestine SM et al. Biochemical role of the Cryptococcus neoformans ADE2 protein in fungal de novo purine biosynthesis. Arch Biochem Biophys 351:123-34 (1998) PMID:9500840
  Thoden JB et al. Three-dimensional structure of N5-carboxyaminoimidazole ribonucleotide synthetase: a member of the ATP grasp protein superfamily. Biochemistry 38:15480-92 (1999) doi:10.1021/bi991618s
  Mueller EJ et al. N5-carboxyaminoimidazole ribonucleotide: evidence for a new intermediate and two new enzymatic activities in the de novo purine biosynthetic pathway of Escherichia coli. Biochemistry 33:2269-78 (1994) PMID:8117684
  Meyer E et al. Purification and characterization of the purE, purK, and purC gene products: identification of a previously unrecognized energy requirement in the purine biosynthetic pathway. Biochemistry 31:5022-32 (1992) PMID:1534690
